A drug

Properties
* Formula: C9H15BrN2O3
* Exact mass: 278.0266
* Mol weight: 279.13

Efficacy
* Sedative-hypnotic

This drug is Acecarbromal (INN).
KEGG drug D07059
Also called: Paxarel (TN)

Cross-references
* CAS: 77-66-7
* PubChem: 51091401
* LigandBox: D07059
* NIKKAJI: J4.211K
